One subsystem of iJB785, a genome-scale metabolic model of Synechococcus elongatus PCC 7942: 10 reactions and 11 genes.

1. Hydroxypyruvate reductase (NADPH), EC 1.1.1.79, 1.1.1.81
   H+ + Hydroxypyruvate + NADPH -> (R)-Glycerate + NADP+  (cytosol)
   Genes: SYNPCC7942_RS09420
   Rhea 18660, 18659; KEGG R01392; MetaNetX MNXR100336

2. Glycerate kinase, EC 2.7.1.31
   ATP + (R)-Glycerate -> 3-Phospho-D-glycerate + ADP + H+  (cytosol)
   Genes: SYNPCC7942_RS05115
   Rhea 23518, 23519; KEGG R01514; MetaNetX MNXR100328

3. Phosphoglycolate phosphatase, EC 3.1.3.18
   2-Phosphoglycolate + H2O -> Glycolate + Phosphate  (cytosol)
   Genes: SYNPCC7942_RS13310
   Rhea 14369, 14371; KEGG R01334; MetaNetX MNXR102543

4. Glycolate dehydrogenase (NAD), EC 1.1.1.79, 1.1.1.26, 1.1.1.29
   Glycolate + NAD+ -> Glyoxylate + H+ + NADH  (cytosol)
   Genes: (SYNPCC7942_RS01405 and SYNPCC7942_RS08735 and SYNPCC7942_RS08740) or SYNPCC7942_RS02885
   Rhea 18231, 18230; KEGG R00717; MetaNetX MNXR100331

5. Gylcine dehydrogenase (deamidating)
   Glycine + H2O + NAD+ <-> Glyoxylate + H+ + NADH + Ammonium  (cytosol)
   Genes: SYNPCC7942_RS08945

6. Glyoxylate dehydrogenase, EC 1.2.3.5
   Glyoxylate + H2O + O2 <-> Hydrogen peroxide + H+ + Oxalate  (cytosol)
   Rhea 14839, 14838; KEGG R00466; MetaNetX MNXR100305

7. Oxalate decarboxylase, EC 4.1.1.2
   H+ + Oxalate -> CO2 + Formate  (cytosol)
   Genes: SYNPCC7942_RS12135
   Rhea 16512, 16509; KEGG R00522; MetaNetX MNXR102233

8. Formate dehydrogenase (cytochrome c553)
   2 Formate + 2 H+ + O2 -> 2 CO2 + 2 H2O  (cytosol)
   Genes: SYNPCC7942_RS12130

9. Alanine glyoxylate aminotransferase  irreversible, EC 2.6.1.44
   L-Alanine + Glyoxylate -> Glycine + Pyruvate  (cytosol)
   Genes: SYNPCC7942_RS10975
   Rhea 24248, 24251; KEGG R00369; MetaNetX MNXR95618

10. Tartronate semialdehyde reductase (NADP)
   2-Hydroxy-3-oxopropanoate + H+ + NADPH -> (R)-Glycerate + NADP+  (cytosol)
   Genes: SYNPCC7942_RS09420

Subsystem: Photorespiration/Glyoxylate Degredation